Pathway figure: Molecular mechanism by which NKILA regulates osteogenesis
Paper: LncRNA NKILA integrates RXFP1/AKT and NF‐κB signalling to regulate osteogenesis of mesenchymal stem cells. Ying Zhang, et al. J Cell Mol Med. 2020 Jan;24(1):521-529. PMC6933397, Figure 5
Possible Homo sapiens genes, matched automatically to the figure's text: NKILA, RXFP1, HDAC2

Caption: Schematic representation of the molecular mechanism by which NKILA regulates osteogenesis. During osteogenesis of MSCs, the lncRNA NKILA is induced and plays a critical positive role in the regulation of osteogenic differentiation. As a crucial repressor of NF‐κB signalling, NKILA can block the recruitment of NF‐κB to promoter of the osteogenic regulator RUNX2 and subsequently restrains NF‐κB‐mediated HDAC2 deacetylation modification at H3K27 site, epigenetically activating RUNX2 gene transcription. On the other hand, NKILA is involved in the regulation of RXFP1/AKT signalling pathway. NKILA can positively regulate RXFP1 expression, therefore elevating the activity of its downstream regulator AKT, a crucial positive signalling during osteogenesis. Overall, NKILA promotes osteogenic differentiation, at least in part, via NF‐κB and RXFP1/AKT signalling
